Pathway figure: Metabolic control of T helper cell differentiation
Paper: Helper T cell differentiation. Jordy Saravia, et al. Cell Mol Immunol. 2019 Jul;16(7):634-643. PMC6804569, F4
Candidate Homo sapiens genes, from OCR of the figure and alias matching: CD28, IL2, LDHA

Caption: Metabolic control of T helper cell differentiation. Activated T cells undergo metabolic reprogramming, which leads to permissive epigenetic alterations of T effector genes. Much of this pathway is coordinated by mammalian target of rapamycin (mTOR) signaling and mitochondrial function to generate metabolic co-factors of epigenetic-modifying enzymes
